A drug

Properties
Formula: C22H24N6O2
Exact mass: 404.1961
Mol weight: 404.46

Efficacy
Antianxiety, Antidepressant, Corticotropin releasing hormone receptor 1 antagonist

Targets
CRHR1

Pathways of the targets
Neuroactive ligand-receptor interaction (hsa04080)

This drug is Emicerfont (USAN/INN).
KEGG drug D09610

Classification
Target-based classification of drugs > G Protein-coupled receptors > Secretin receptor family > Corticotropin-releasing hormone > CRHR1

Comment
Treatment of anxiety disorders, depression, and IBS

Cross-references
CAS: 786701-13-1
PubChem: 124490350
LigandBox: D09610
